RHEA:17713: salutaridine synthase

Enzyme classification: EC 1.14.19.67, salutaridine synthase
Equation: (R)-reticuline + reduced [NADPH--hemoprotein reductase] + O2 = salutaridine + oxidized [NADPH--hemoprotein reductase] + 2 H2O + H(+)
Left side:
- (R)-reticuline [(R)-reticulinium(1+)]: CHEBI:58144; formula C19H24NO4, charge 1; SMILES COc1ccc(C[C@@H]2c3cc(O)c(OC)cc3CC[NH+]2C)cc1O
- reduced [NADPH--hemoprotein reductase]: GENERIC:11964; reactive part FMNH2 (CHEBI:57618)
- O2 [dioxygen]: CHEBI:15379; formula O2, charge 0; SMILES O=O
Right side:
- salutaridine [salutaridinium(1+)]: CHEBI:58061; formula C19H22NO4, charge 1; SMILES COC1=C[C@]23CC[NH+](C)[C@H](Cc4ccc(OC)c(O)c42)C3=CC1=O
- oxidized [NADPH--hemoprotein reductase]: GENERIC:11965; reactive part FMN (CHEBI:58210)
- H(+) [hydron]: CHEBI:15378; formula H, charge 1; SMILES [H+]
- 2 x H2O [water]: CHEBI:15377; formula H2O, charge 0; SMILES O
Reaction SMILES (left to right): COC1=CC=C(C[C@@H]2C3=C(C=C(OC)C(O)=C3)CC[NH+]2C)C=C1O.CC1=C(C)C=C2C(=C1)NC1=C(NC(=O)NC1=O)N2C[C@H](O)[C@H](O)[C@H](O)COP(=O)([O-])[O-].O=O>>COC1=C[C@]23CC[NH+](C)[C@H](CC4=CC=C(OC)C(O)=C42)C3=CC1=O.CC1=C(C)C=C2C(=C1)/N=C1/C(=O)[N-]C(=O)N=C1N2C[C@H](O)[C@H](O)[C@H](O)COP(=O)([O-])[O-].[H]O[H].[H]O[H].[H+]
Status: approved, chemically balanced.
Gene Ontology function: GO:0047055 salutaridine synthase activity
Cross-references: MetaCyc 1.1.3.35-RXN; KEGG R04696
Comment: Published in: "Formation of salutaridine from (R)-reticuline by a membrane-bound cytochrome P-450 enzyme from Papaver somniferum." Gerardy R.; Zenk, M.H.; Phytochemistry 32, 79-86 (1993).

Enzymes curated in Swiss-Prot (1 proteins, 1 organisms):
- Papaver somniferum (Opium poppy): CYP719B1, Salutaridine synthase (B1NF18; experimental; PMID:19567876, PMID:22098111)

Literature: PMID:19567876
